Pimodivir (USAN/INN)
KEGG drug D11287

## Properties
- Formula: C20H19F2N5O2
- Exact mass: 399.1507
- Mol weight: 399.39

## Efficacy
- Antiviral

## Targets
- Influenza polymerase basic protein 2

## Pathways of the targets
- Viral genome structure (ko03230)
- Viral replication (ko03240)
- Influenza A (ko05164)

## Classification
- Antimicrobials > Antivirals > Genome replication inhibitor > Other inhibitor

## Comment
- Treatment of influenza A
- Chemical structure group: DG02998

## Cross-references
- CAS: 1629869-44-8
- PubChem: 384585265
- PDB-CCD: 21G[PDBj]
